A KEGG ortholog group

Functional classification:
  KEGG Orthology (KO) > Brite Hierarchies > Protein families: metabolism > Protein phosphatases and associated proteins
  Enzymes > 3. Hydrolases > 3.1  Acting on ester bonds > 3.1.3  Phosphoric-monoester hydrolases > 3.1.3.48  protein-tyrosine-phosphatase
  Protein phosphatases and associated proteins > Protein tyrosine phosphatases (PTPs) > Class I PTPs (Classical) > Non-receptor PTPs

This ortholog is tyrosine-protein phosphatase non-receptor type 4.
KEGG ortholog K18037
Symbol: PTPN4, MEG
EC: 3.1.3.48

Genes in model organisms:
  Homo sapiens (human): PTPN4
  Mus musculus (house mouse): Ptpn4
  Drosophila melanogaster (fruit fly): Ptpmeg
  Caenorhabditis elegans (nematode): ptp-1
  Rattus norvegicus (rat): Ptpn4
  Danio rerio (zebrafish): ptpn4a, ptpn4b

Cross-references:
  GO: 0004726

References:
  Zhou J et al. PTPN4 negatively regulates CrkI in human cell lines. Cell Mol Biol Lett 18:297-314 (2013) PMID:23666597
